Organism: Homo sapiens
Source: DisGeNet, disease

Members (3):
CHST14, DSE, P4HA1

Category: EHLERS-DANLOS SYNDROME, MUSCULOCONTRACTURAL TYPE 1